Curated chemical-gene interactions, Comparative Toxicogenomics Database
Organism: Mus musculus

The compound results in increased mutagenesis of gene:
- Ldha (PMID 7534515)
- Pepc (PMID 7242541)
- Tk1 (PMID 3288842)

Compound: Procarbazine (MeSH D011344)
